Left side:
- ethyl (9Z)-octadecenoate [ethyl oleate]: CHEBI:84940; formula C20H38O2, charge 0; SMILES CCCCCCCC/C=C\CCCCCCCC(=O)OCC
- H2O [water]: CHEBI:15377; formula H2O, charge 0; SMILES O
Right side:
- ethanol: CHEBI:16236; formula C2H6O, charge 0; SMILES CCO
- (9Z)-octadecenoate [oleate]: CHEBI:30823; formula C18H33O2, charge -1; SMILES CCCCCCCC/C=C\CCCCCCCC(=O)[O-]
- H(+) [hydron]: CHEBI:15378; formula H, charge 1; SMILES [H+]
Reaction SMILES (left to right): CCCCCCCC/C=C\CCCCCCCC(=O)OCC.[H]O[H]>>CCO.CCCCCCCC/C=C\CCCCCCCC(=O)[O-].[H+]
Status: approved, chemically balanced.

Enzymes curated in Swiss-Prot (1 proteins, 1 organisms):
- Saccharomyces cerevisiae (strain ATCC 204508 / S288c) (Baker's yeast): YJU3, Monoglyceride lipase (P28321; physiological direction left-to-right; experimental; PMID:27036938)

Literature: PMID:27036938

These participants make up RHEA:50136: ethyl (9Z)-octadecenoate + H2O = ethanol + (9Z)-octadecenoate + H(+)
Gene Ontology function: GO:0106435 carboxylesterase activity
Specific form of: a fatty acid ethyl ester + H2O = ethanol + a fatty acid + H(+) (RHEA:50148)
